Organism: Anaeromyxobacter sp. (strain K)

Member: Glycerol-3-phosphate dehydrogenase [NAD(P)+], gene gpsA (AnaeK_0424), UniProt B4UB18, EC 1.1.1.94
  dihydroxyacetone phosphate + NADH + H(+) => sn-glycerol 3-phosphate + NAD(+) [RHEA:11092]
  dihydroxyacetone phosphate + NADPH + H(+) => sn-glycerol 3-phosphate + NADP(+) [RHEA:11096]
  Location: Cytoplasm
  Evidence for the pathway: by sequence model

Pathway: glycerophospholipid metabolism (membrane lipid metabolism) in Anaeromyxobacter sp. (strain K).
